Pathway figure: Major gene products affected by virulent infection
Paper: Response network analysis of differential gene expression in human epithelial lung cells during avian influenza infections. Ken Tatebe, et al. BMC Bioinformatics. 2010;11:170-170. PMC2868837, F3
Possible Homo sapiens genes, matched automatically to the figure's text: NR4A2, IL1A, JUN, NR4A1, IL1B, EGR1, FOS, PTGS2, EGFR, IL33R, VEGFA, EGR2, VEGFC
Possible Mus musculus genes, matched automatically to the figure's text: Nr4a2, Il1a, Jun, Nr4a1, Il1b, Egr1, Fos, Ptgs2, Egfr, Il1rl1, Vegfa, Fosb, Egr2, Vegfc

Caption: Pathway analysis of major gene products affected by virulent infection. A sub-network of the response network from Figure 2 reveals interactions between the major gene products affected by virulent infections. This network is in accordance with Figure 5 of Djavani et al. (2007) []. In contrast to Djavani et al., PTGS2 and IL1RL1 (not shown: as well as IL1R1 and IL1R2) are up-regulated. EGR1, EGR2, FOS, FOSB are transcription factors. PTGS2 encodes prostaglandin-endoperoxide synthase 2, IL1A/B code for interleukin 1 and IL1RL1 belongs to the interleukin 1 receptor family. Color coding is according to Figure 1. Black arrows indicate known connections not realized in this particular response network (see Additional files &).
